Ortholog: activated leukocyte cell adhesion molecule
KEGG ortholog K06547
Symbol: ALCAM, CD166

Pathways
Cell adhesion molecules (map04514)

Functional classification
KEGG Orthology (KO) > Brite Hierarchies > Protein families: signaling and cellular processes > Cell adhesion molecules
KEGG Orthology (KO) > Brite Hierarchies > Protein families: signaling and cellular processes > CD molecules
Cell adhesion molecules > Immunoglobulin superfamily > Other
CD molecules > Proteins

Genes in model organisms
Homo sapiens (human): ALCAM
Mus musculus (house mouse): Alcam
Rattus norvegicus (rat): Alcam
Danio rerio (zebrafish): alcama

References
Bowen MA et al. Cloning, mapping, and characterization of activated leukocyte-cell adhesion molecule (ALCAM), a CD6 ligand. J Exp Med 181:2213-20 (1995) PMID:7760007
Lunter PC et al. Activated leukocyte cell adhesion molecule (ALCAM/CD166/MEMD), a novel actor in invasive growth, controls matrix metalloproteinase activity. Cancer Res 65:8801-8 (2005) doi:10.1158/0008-5472.CAN-05-0378
